MNXR109419: NADPH:p-benzoquinone oxidoreductase

Reaction: H(+) + NADPH + 1,4-benzoquinone = hydroquinone + NADP(+)
Mass and charge balanced.
Compounds:
- H(+) (MNXM1; mnx:PROTON), H, charge 1, SMILES [H+]
- NADPH (MNXM738702; chebi:57783), C21H26N7O17P3, charge -4, SMILES NC(=O)C1=CN([C@@H]2O[C@H](COP(=O)([O-])OP(=O)([O-])OC[C@H]3O[C@@H](N4C=NC5=C4N=CN=C5N)[C@H](OP(=O)([O-])[O-])[C@@H]3O)[C@@H](O)[C@H]2O)C=CC1
- 1,4-benzoquinone (MNXM740100; chebi:16509), C6H4O2, charge 0, SMILES O=C1C=CC(=O)C=C1
- hydroquinone (MNXM376; chebi:17594), C6H6O2, charge 0, SMILES OC1=CC=C(O)C=C1
- NADP(+) (MNXM5; chebi:58349), C21H25N7O17P3, charge -3, SMILES NC(=O)C1=CC=C[N+]([C@@H]2O[C@H](COP(=O)([O-])OP(=O)([O-])OC[C@H]3O[C@@H](N4C=NC5=C4N=CN=C5N)[C@H](OP(=O)([O-])[O-])[C@@H]3O)[C@@H](O)[C@H]2O)=C1
EC numbers: 1.1.1; 1.1.1.50 (3alpha-hydroxysteroid 3-dehydrogenase (Si-specific)); 1.6.5.2 (NAD(P)H dehydrogenase (quinone)); 1.6.5.6 (p-benzoquinone reductase (NADPH)); 1.8.1.9 (thioredoxin-disulfide reductase (NADPH))

The same reaction in each source database:
- KEGG R05244 (NADPH:p-benzoquinone oxidoreductase): p-Benzoquinone + NADPH + H+ <=> Hydroquinone + NADP+
- MetaCyc 1.6.5.6-RXN: H+ + 1,4-benzoquinone + NADPH <=> hydroquinone + NADP+
- Rhea 23488: 1,4-benzoquinone + NADPH + H(+) = hydroquinone + NADP(+)
- SABIO-RK 4853: H+ + NADPH + 1,4-Benzoquinone = NADP+ + Hydroquinone
- ModelSEED rxn03558 (NADPH:p-benzoquinone oxidoreductase; R05244; p-benzoquinone reductase (NADPH)): NADPH + H+ + Chinone = NADP + Quinol
